A biosynthetic gene cluster
Organism: Streptomyces griseoflavus (NCBI taxon 35619)
Biosynthetic class: PKS
Locus: AY233211.2
Annotation: completeness unknown, quality questionable.

Genes, in cluster order
- gilS (AAP69594.1): putative regulatory protein. predicted role: regulatory
- gilN (AAP69592.1): hypothetical protein. predicted role: biosynthetic, additional; domains Glycos_transf_2
- gilL (AAP69590.1): hypothetical protein. predicted role: other
- gilOIII (AAP69584.1): putative cytochrome P-450 monooxygenase. predicted role: biosynthetic, additional; domains p450
- gilGT (AAP69578.2): putative C-glycosyltransferase. predicted role: biosynthetic, additional; domains MGT
- gilV (ABE03981.1): hypothetical protein
- gilM (AAP69591.1): hypothetical protein
- gilR (AAP69581.1): putative oxidoreductase. predicted role: biosynthetic, additional
- gilOII (AAP69583.1): putative anthrone monooxygenase
- gilMT (AAP69580.1): putative O-methyltransferase. predicted role: biosynthetic, additional
- gilJ (AAP69589.1): putative transmembrane efflux protein. predicted role: transport
- gilI (AAP69588.1): putative repressor
- gilE (AAP69571.1): putative NDP-glucose 4,6 dehydratase. predicted role: biosynthetic, additional; domain order NAD_binding_4
- gilD (AAP69577.1): putative NDP-glucose synthase. predicted role: biosynthetic, additional; domains NTP_transf_3
- gilH (AAP69587.1): putative reductase
- gilOI (AAP69582.1): putative FAD-dependent oxygenase. predicted role: biosynthetic, additional
- gilG (AAP69575.1): putative cyclase. predicted role: biosynthetic, additional
- gilA (AAP69573.1): putative alpha-ketoacyl synthase. predicted role: biosynthetic; domain order PKS_KS(Iterative-KS)
- gilB (AAP69574.1): putative beta-ketoacyl synthase. predicted role: biosynthetic; domain order PKS_KS(Iterative-KS)
- gilC (AAP69572.1): putative acyl carrier protein. predicted role: biosynthetic, additional; domain order ACP
- gilF (AAP69586.1): putative ketoreductase. predicted role: biosynthetic, additional; domain order PKS_KR
- gilK (AAP69576.1): putative cyclase/dehydratase. predicted role: biosynthetic, additional; domain order Polyketide_cyc2
- gilOIV (AAP69585.1): putative FAD-dependent oxygenase. predicted role: biosynthetic, additional; domains Pyr_redox_2
- gilP (AAP69579.1): putative malonyl-CoA acyl carrier protein transacylase. predicted role: biosynthetic, additional; domain order PKS_AT
- gilQ (AAP69595.1): putative acyl transferase. predicted role: biosynthetic, additional; domain order PKS_AT
- gilT (AAP69593.1): putative regulatory protein. predicted role: regulatory
- gilU (AAP69596.1): putative NDP-sugar dehydratase/epimerase. predicted role: biosynthetic, additional; domains RmlD_sub_bind

References: PMID 12822997

This cluster makes gilvocarcin V (MIBiG BGC0000226).

Compounds
- gilvocarcin V: C27H26O9, 494.1577 Da; SMILES [H][C@]1(O[C@@H]([C@H](O)[C@H]1O)C1=CC=C(O)C2=C1C1=C(C=C2OC)C2=C(OC)C=C(C=C)C=C2C(=O)O1)[C@@H](C)O; bioactivity: antibacterial, antiviral, cytotoxic; database ids npatlas:NPA09430